A KEGG ortholog group

Functional classification
KEGG Orthology (KO) > Brite Hierarchies > Protein families: signaling and cellular processes > G protein-coupled receptors
G protein-coupled receptors > Metabotropic glutamate receptor family > Glutamate (metabotropic)

This ortholog is metabotropic X receptor.
KEGG ortholog K04611
Symbol: MXR

Genes in model organisms
Drosophila melanogaster (fruit fly): mtt

References
Mitri C et al. Divergent evolution in metabotropic glutamate receptors. A new receptor activated by an endogenous ligand different from glutamate in insects. J Biol Chem 279:9313-20 (2004) doi:10.1074/jbc.M310878200
